Glycan: (Gal)1 (GlcNAc)3 (LFuc)1 (Man)3 (Asn)1
KEGG glycan G10772

## Properties
  Mass: 1404.3 (Asn)
  Composition: (Gal)1 (GlcNAc)3 (LFuc)1 (Man)3 (Asn)1

## References
  Takamatsu S et al. Unusually high expression of N-acetylglucosaminyltransferase-IVa in human choriocarcinoma cell lines: a possible enzymatic basis of the formation of abnormal biantennary sugar chain. Cancer Res 59:3949-53 (1999) PMID:10463590
  Olczak M and Watorek W. Structural analysis of N-glycans from human neutrophil azurocidin. Biochem Biophys Res Commun 293:213-9 (2002) PMID:12054586
